fatty acid biosynthesis initiation (plant mitochondria)

Organisms with evidence: Homo sapiens, Saccharomyces cerevisiae, Escherichia coli str. K-12 substr. MG1655, Brassica napus, Mycobacterium tuberculosis H37Rv, Arabidopsis thaliana
Source: MetaCyc

Identifier: PWY-6799
Pathway class: Fatty Acid Biosynthesis Initiation
Expected taxonomic range: Viridiplantae

Steps:
1. malonate + coenzyme A + ATP => malonyl-CoA + AMP + diphosphate (EC 6.2.1.76; RXN-12359)
   enzyme: malonate-CoA synthetase, gene not recorded
2. malonyl-CoA + a soluble [acyl-carrier protein] => coenzyme A + a malonyl-[acp] (EC 2.3.1.39; MALONYL-COA-ACP-TRANSACYL-RXN)
   enzyme: malonyl CoA-acyl carrier protein transacylase [Homo sapiens], encoded by MCAT (Q8IVS2); located in mitochondrion, membrane
   enzyme: malonyl CoA-acyl carrier protein transacylase, mitochondrial [Saccharomyces cerevisiae], encoded by MCT1 (YOR221C)
   enzyme: [acyl-carrier protein] S-malonyltransferase, gene not recorded
   enzyme: malonyl-CoA:ACP transacylase, gene not recorded
   enzyme: [acyl-carrier-protein] S-malonyltransferase [Escherichia coli], encoded by fabD (b1092); inhibited by coenzyme A (competitive), p-chloromercuribenzoate, a malonyl-[acp] (competitive), iodoacetamide, acetyl-CoA (competitive), N-ethylmaleimide; located in cytosol
   enzyme: [acyl-carrier-protein] S-malonyltransferase, encoded by mmpC (Q8RL73)
   enzyme: [acyl-carrier-protein] S-malonyltransferase [Brassica napus], encoded by Fab D
   enzyme: [acyl-carrier-protein] S-malonyltransferase [Mycobacterium tuberculosis], encoded by fabD
3. malonate + a soluble [acyl-carrier protein] + ATP => a malonyl-[acp] + AMP + diphosphate (EC 6.2.1.-; RXN-12360)
   enzyme: malonyl-ACP synthetase, gene not recorded
4. 2 malonyl-[acp] + 2 H+ => an acetoacetyl-[acp] + 2 CO2 + a soluble [acyl-carrier protein] (EC 2.3.1.-; RXN-12361)
   enzyme: β-ketoacyl-ACP synthase [Arabidopsis thaliana], encoded by AT2G04540 (At2g04540); inhibited by cerulenin; located in mitochondrial lumen
   follows step 2

Genes (6): MCAT, MCT1, fabD, mmpC, Fab D, AT2G04540
